Regulon: LldR regulon
Organism: Acinetobacter baumannii AB0057
Source: RegPrecise 3
Regulator type: Transcription factor
Regulation mode: repressor
Size: 4 genes in 1 operons
Method: comparative genomics reconstruction; positions are relative to the first gene's start codon
Biological process: Lactate utilization
Effector: L-lactate
Regulator family: GntR/Others
Regulator locus tag: AB57_0117
Regulog: LldR - Moraxellaceae

Regulated operons:
Operon lldP-lldR-lldD-dld
  Sites: TATTGGTCATACCAATT at -183 (score 6); CATTGATCTTACCAATA at -150 (score 5.1); AATTGGTCATACCAATT at -77 (score 6.4)
  lldP (AB57_0116): L-lactate permease
  lldR (AB57_0117): Lactate-responsive regulator LldR, GntR family
  lldD (AB57_0118): L-lactate dehydrogenase (EC 1.1.2.3)
  dld (AB57_0119): D-Lactate dehydrogenase (EC 1.1.2.5)
